7-methoxyresorufin
Mus musculus, Comparative Toxicogenomics Database, MeSH C076580

Effects on cell and tissue processes:
- [beta-Naphthoflavone results in increased oxidative demethylation] which results in decreased methylation of 7-methoxyresorufin, in Liver (PMID 22610983)
- [beta-Naphthoflavone results in increased oxidative demethylation] which results in decreased methylation of 7-methoxyresorufin, in Microsomes, Liver (PMID 22499231)
- [Plant Preparations affects oxidative demethylation] which affects the methylation of 7-methoxyresorufin, in Microsomes, Liver (PMID 22499231)
- [beta-Naphthoflavone results in increased xenobiotic metabolic process] which results in decreased alkylation of 7-methoxyresorufin, in Liver (PMID 19903449)
- [Dexamethasone results in increased xenobiotic metabolic process] which results in decreased alkylation of 7-methoxyresorufin, in Liver (PMID 19903449)
- [Methylcholanthrene results in increased xenobiotic metabolic process] which results in decreased alkylation of 7-methoxyresorufin, in Liver (PMID 19903449)
- [Phenytoin results in increased xenobiotic metabolic process] which results in decreased alkylation of 7-methoxyresorufin, in Liver (PMID 19903449)
